# Soluble guanylate cyclase complex, SGCalpha1-SGCbeta1 variant
Organism: Homo sapiens
Complex Portal accession: CPX-928
Assembly: Heterodimer

Catalyses the the conversion of GTP to the secondary messenger cyclic GMP in response to nitric oxide.

Properties: The haem binding domain H-NOX of GUCY1B1 serves as a sensor of nitric oxide which binds to the prosthetic haem group, inducing a conformational change which propagates the signal and results in greatly increased cGMP production by the complex. The catalytic domains associate in a head to tail orientation; conserved residues involved in substrate binding and catalysis are distributed between the two subunits.

Gene Ontology: nitric oxide-cGMP-mediated signaling pathway (GO:0038060); guanylate cyclase activity (GO:0004383); guanylate cyclase complex, soluble (GO:0008074)

Components:
- heme (CHEBI:30413), 1 copy
- GUCY1A1 (Guanylate cyclase soluble subunit alpha-1, UniProt Q02108), 1 copy
- GUCY1B1 (Guanylate cyclase soluble subunit beta-1, UniProt Q02153), 1 copy

EC: 4.6.1.2
Rhea reactions: RHEA:13665
Reactome: R-HSA-392012
PDB structures: 8hbh, 3uvj, 4ni2, 6JT0, 8hbe, 6jt2, 7d9u, 7d9s, 7d9r, 6jt1, 7d9t, 8hbf
EMDB maps: EMD-34627, EMD-9883, EMD-30620, EMD-9885, EMD-30621, EMD-30619, EMD-30618, EMD-9884, EMD-34623, EMD-34632
ChEMBL targets: CHEMBL3137281
hu.MAP: huMAP3_02456.1
Evidence: physical interaction evidence used in manual assertion (ECO:0000353); intact:EBI-10949659
References: PMID 2466984, PMID 23505436, PMID 36972843